HMGB1 and TLRs signaling pathway
HMGB1 and Toll-like receptors: potential therapeutic targets in autoimmune diseases. Wenxuan Ren, et al. Mol Med. 2023;29(NA):117. PMC10478470, F2

HMGB1 and TLRs signaling pathway. HMGB1 can combined with cell surface TLRs (TLR1, TLR2, TLR4, TLR5, TLR6), while the nucleic acid of HMGB1 can cross the cell membrane and bind to the endosomal TLRs (TLR3, TLR7, TLR8, TLR9). TLRs recruit TIR domain-containing adaptor proteins like MyD88 and TRIF, which activate NF-κB signaling and IRFs. This initiates the expression of pro-inflammatory cytokines such as IL-1β, IL-6, TNF-α, IFN-γ or the type I interferons IFN-α and IFN-β. The figure distinguishes by color the adaptor proteins MyD88 and TRIF that bind to different TLRs. TRIF: TIR domain-containing adaptor protein inducing IFNβ, MyD88: molecule myeloid differentiation primary response differentiation gene 88, NF-κB: nuclear factor kappa-light-chain-enhancer of activated B cells, IRF: Interferon Regulatory Factor, IFN: Interferon, TNF-α: tumor necrosis factor-alpha, IL: Interleukin

Candidate Homo sapiens genes, from OCR of the figure and alias matching: HMGB1, TLR1, TLR6, TLR2, TLR5, TLR4, MYD88, TLR3, TLR9, TLR7, TLR8, TNF
